A compound

[Properties]
* Formula: C28H44O
* Exact mass: 396.3392
* Mol weight: 396.65

[Classification]
* Lipids > ST  Sterol lipids > ST01 Sterols > ST0103 Ergosterols and C24-methyl derivatives

This compound is Lichesterol.
KEGG compound C08823
Also called: (3beta,22E)-Ergosta-5,8,22-trien-3-ol

[Cross-references]
* CAS: 50657-31-3
* PubChem: 11016
* ChEBI: 6453
* LIPIDMAPS: LMST01031026
* KNApSAcK: C00003658
* NIKKAJI: J10.229F
